Organism: Shewanella sp W3-18-1
Source: RegPrecise 3
Regulator type: Transcription factor
Regulation mode: repressor
Size: 6 genes in 3 operons
Method: comparative genomics reconstruction; positions are relative to the first gene's start codon

Regulated operons:
Operon omp_nag-hex
  Site: CATGACAGCGTTGTCATT at -75 (score 6.2)
  omp_nag (Sputw3181_3091): N-acetylglucosamine-regulated TonB-dependent outer membrane receptor
  hex (Sputw3181_3090): Beta-hexosaminidase (EC 3.2.1.52)
Operon nagP
  Site: AATGACAGCGTTGTCTTT at -179 (score 6.1)
  nagP (Sputw3181_3084): N-acetylglucosamine transporter, NagP
Operon nagK-nagB2-nagA
  Site: AATGACAACGCTGTCATC at -90 (score 6.4)
  nagK (Sputw3181_3089): N-acetylglucosamine kinase of eukaryotic type (EC 2.7.1.59)
  nagB2 (Sputw3181_3088): Glucosamine-6-phosphate deaminase [isomerizing], alternative (EC 3.5.99.6)
  nagA (Sputw3181_3087): N-acetylglucosamine-6-phosphate deacetylase (EC 3.5.1.25)

Regulon: NagR regulon
Biological process: N-acetylglucosamine utilization
Effector: N-acetylglucosamine
Regulator family: LacI
Regulator locus tag: Sputw3181_3092
Regulog: NagR - Shewanellaceae
